3-hydroxylubimin (cpd24536) in ModelSEED biochemistry

formula C15H24O3, charge 0, mass 252.0; SMILES C=C(C)[C@@H]1CC[C@]2(C1)[C@H](C)[C@@H](O)[C@H](O)C[C@@H]2C=O; InChIKey YIGYYGXJIDAEOF-OJVARPOJSA-N

MetaCyc CPD-4744

Formed in:
- O2 + Lubimin + Donor-H2 <=> H2O + Acceptor + 3-hydroxylubimin (rxn24018, EC 1.14.-.-, 1.14.99.-)
- Rishitin => 3-hydroxylubimin (rxn24019)
- 3-hydroxy-15-dihydrolubimin => 2 H+ + 3-hydroxylubimin (rxn24020)
- Acceptor + 3-hydroxy-15-dihydrolubimin <=> 3-hydroxylubimin + Donor-H2 (rxn46702)